Reaction class: C5a-C6a:N1b+*-*+O6a:C8y+O5a-C8y+O6a; C8y-C8x:C1a-*:C8y+C8y-C8y+C8y
KEGG reaction class RC03149 (atom-type changes at the reaction centre, the different atoms and the matched atoms)

[Substrate-product pairs]
- Coumermic acid / 5-[[(4,7-Dihydroxy-2-oxo-2H-1-benzopyran-3-yl)amino]carbonyl]-4-methyl-1H-pyrrole-3-carboxylate

[Reactions]
- 5-[[(4,7-Dihydroxy-2-oxo-2H-1-benzopyran-3-yl)amino]carbonyl]-4-methyl-1H-pyrrole-3-carboxylate + 3-Amino-4,7-dihydroxycoumarin + ATP + 2 S-Adenosyl-L-methionine <=> Coumermic acid + AMP + Diphosphate + 2 S-Adenosyl-L-homocysteine (R06778)

[Pathways]
- Novobiocin biosynthesis (rn00401)
- Biosynthesis of secondary metabolites (rn01110)

[Orthologs]
- 8-demethylnovobiocic acid C8-methyltransferase [EC:2.1.1.284] (K12705)
- 8-demethylnovobiocic acid synthase [EC:6.3.1.15] (K12709)
